Management of adolescents with congenital adrenal hyperplasia
Management of adolescents with congenital adrenal hyperplasia. Deborah P Merke, et al. Lancet Diabetes Endocrinol. ;1(4):341-352. PMC4163910, Figure 2

(A) In normal physiology, the classic pathway of androgen biosynthesis occurs from conversion of 17-hydroxypregnenolone to DHEA and 17-hydroxyprogesterone to androstenedione. (B) In the absence of 21-hydroxylase activity, 17-hydroxyprogesterone accumulates and can be converted to testosterone and dihydrotestosterone through two pathways: the classic pathway and an alternative pathway. Increased expression of cytochrome b5 occurs during adolescence, promoting adrenal androgen production via the classic pathway. 17-OH activity in the alternative pathway is less affected by cytochrome b5 activity. 17-OHPreg=17-hydroxypregnenolone. 17-OHProg=17-hydroxyprogesterone. DHEA=dehydroepiandrosterone. DHT=dihydrotestosterone. P450scc+StAR=P450 side chain cleavage plus steroidogenic acute regulatory protein. 3βHSD=3-beta-hydroxysteroid dehydrogenase. 17-OH=17-hydroxylase/17,20 lyase. b5=cytochrome b5. 21-OH=21-hydroxylase. 11-OH=11-hydroxylase. AS=aldosterone synthase. 17βHSD=17-beta-hydroxysteroid dehydrogenase. 5αR2=5-alpha-reductase type 2. Adapted from J Clin Endocrinol Metab: Congenital adrenal hyperplasia due to steroid 21-hydroxylase deficiency: an Endocrine Society clinical practice guideline 2010, .

Candidate Homo sapiens genes, from OCR of the figure and alias matching: STAR, CYP11A1, AKR1C4
